MNXR187595: reaction in the MetaNetX namespace

Reaction: 2 H(+) (MNXM1) + 2,4-dibromophenol (MNXM34511) + 2 Reduced-ferredoxins (MNXM681091) + O2 (MNXM735438) + 3,5-dibromobenzene-1,2-diol (MNXM746116) = 2 Oxidized-ferredoxins (MNXM588581) + 2,4-dibromo-6-(2,4-dibromo-6-hydroxyphenoxy)phenol (MNXM818685) + 2 H2O (WATER)
Mass and charge balanced.

The same reaction in each source database:
- ModelSEED rxn47712: O2 + 2,4-Dibromophenol + 2 Reduced-ferredoxins + 3,5-dibromobenzene-1,2-diol = 2 H2O + 2 Oxidized-ferredoxins + 2,4-dibromo-6-(2,4-dibromo-6-hydroxyphenoxy)phenol
